Pathway figure: The lysosome by sphingolipids: Potential role in aging
Paper: Regulation of the lysosome by sphingolipids: Potential role in aging. Haiqing Tang, et al. J Biol Chem. 2022 Jul;298(7):102118. PMC9257404, F1

Caption: Compartmentalization of sphingolipid metabolism.A, Cer is initially synthesized in the ER via the de novo synthesis pathway catalyzed by enzymes including SPT and CerS. After transport to the Golgi complex, it is further converted to SM and GlcCer by the enzymes SMS and GCS, respectively. GlcCer is then converted to other complex GSLs by adding additional carbohydrate groups. SM and GSLs are delivered to plasma membranes via vesicular transport. For breakdown, SM and GSLs are transported to lysosomes, where they are degraded to Cer by the actions of enzymes such as SMase and GCase. Cer is further degraded to Sph that is released to the cytoplasm for producing Cer and S1P. B, the structures of the sphingolipid subclasses. CDase, ceramidase; Cer, ceramide; CERT, ceramide transfer protein; CerS, ceramide synthase; ER, endoplasmic reticulum; GCase, glucosylceramidase; GCS, glucosylceramide synthase; GlcCer, glucosylceramide; GSL, glycosphingolipid; SM, sphingomyelin; SMS, sphingomyelin synthase; SMase, sphingomyelinase; S1P, sphingosine-1-phosphate; Sph, sphingosine; SPHK, sphingosine kinase; SPT, serine palmitoyltransferase.
